MNXR163529: reaction in the MetaNetX namespace

Reaction: acetyl-CoA (MNXM1104266) = 2-Chloro-2-hydroxyethyl-CoM (MNXM164121)
Not balanced or not checked.

The same reaction in each source database:
- KEGG R11900: 2-Chloro-2-hydroxyethyl-CoM <=> Acetyl-CoA
